# ACVR1-ACVR2A-INHBA complex

Organism: Homo sapiens
Source: CORUM
Cell line: LentiX293T cells
Purification: cross-linking study
Reference: PMID 26621707

Binding of activin A (homodimer of inhibin beta A chain (INHBA)) to ALK2 receptor is enhanced in the presence of either ACVR2A- or ACVR2B-receptor.

Subunits (3):
- INHBA (inhibin subunit beta A): Inhibin beta A chain; 2 copies
- ACVR2A (activin A receptor type 2A): Activin receptor type-2A
- ACVR1 (activin A receptor type 1): Activin receptor type-1

Synonyms: Activin A-Alk2-ACVR2A complex
Functions: transforming growth factor beta receptor signaling pathway; activin receptor signaling pathway
